YdcR regulon
Citrobacter koseri ATCC BAA-895, RegPrecise 3

Regulator family: GntR/MocR
Regulator locus tag: CKO_01477
Regulog: YdcR - Enterobacteriales
Regulator type: Transcription factor
Size: 1 genes in 1 operons
Method: comparative genomics reconstruction; positions are relative to the first gene's start codon

Regulated operons:
- PF10777. Site: AACTGTTATGATAAA-(9)-ATCTGTTACTTTTTT at -76 (score 8.5). Genes: PF10777 (CKO_02694): Extracytoplasmic function sigma factor YlaC.
